IC-asc-C7-AMP (cpd39244) in ModelSEED biochemistry

formula C32H40N6O13P, charge -1; SMILES C[C@H](CCCCC(=O)OP(=O)([O-])OC[C@H]1O[C@@H](n2cnc3c(N)ncnc32)[C@H](O)[C@@H]1O)O[C@@H]1O[C@@H](C)[C@H](OC(=O)c2c[nH]c3ccccc23)C[C@H]1O; InChIKey FSZCUKZJWUKCBV-MNMXCXDCSA-M

ChEBI 166982

Formed in:
- ATP + H+ + IC-asc-C7 <=> PPi + IC-asc-C7-AMP (rxn56059)
Consumed in:
- CoA + IC-asc-C7-AMP <=> AMP + H+ + IC-asc-C7-CoA (rxn56060)